Nitric oxide synthase, endothelial (gene NOS3, UniProt P29474, HMDBP00929, locus 7q36); also called Constitutive NOS, EC-NOS, Endothelial NOS, NOS type III, NOSIII, cNOS, eNOS

Organism: Homo sapiens
EC: 1.14.13.39
Location: Cell membrane; Cytoplasm; Membrane; Golgi apparatus; cytoskeleton; caveola
General function: Involved in oxidoreductase activity
Specific function: Produces nitric oxide (NO) which is implicated in vascular smooth muscle relaxation through a cGMP-mediated signal transduction pathway. NO mediates vascular endothelial growth factor (VEGF)-induced angiogenesis in coronary vessels and promotes blood clotting through the activation of platelets. Isoform eNOS13C: Lacks eNOS activity, dominant-negative form that may down-regulate eNOS activity by forming heterodimers with isoform 1.
Domains: NAD_binding_1 (PF00175), FAD_binding_1 (PF00667), Flavodoxin_1 (PF00258), NO_synthase (PF02898)

Reactions:
reaction R00111 (experimental data)
reaction R00557 (experimental data)
reaction R00558 (experimental data)

Pathways:
Arginine and proline metabolism (map00330); Calcium signaling pathway (map04020); Doxorubicin Metabolism Pathway (SMP00650); HIF-1 signaling pathway (map04066); PI3K-Akt signaling pathway (map04151); VEGF signaling pathway (map04370)

Associated metabolites:
Calcium; FAD; Flavin mononucleotide; Heme; NADP; NADPH; Tetrahydrobiopterin (PMID 17420345); Dihydrobiopterin (PMID 15470159); Citrulline (PMID 10403604, 10440125, 10460702, 10690351, 10749853); L-Arginine; Nitric oxide; Miconazole (PMID 7683652, 7518297, 9873034, 7536941); Asymmetric dimethylarginine (PMID 10592235); Canavanine (PMID 17139284, 17016423, 10592235); Homo-L-arginine (PMID 17139284, 17016423, 10592235); Oxygen; Water; N(omega)-Hydroxyarginine; Hydrogen Ion

Gene Ontology:
Biological process: response to drug; response to ethanol; aging; response to hypoxia; positive regulation of apoptotic process; lung development; negative regulation of cell proliferation; response to cytokine stimulus; response to estradiol stimulus; response to amino acid stimulus; in utero embryonic development; angiogenesis; negative regulation of smooth muscle cell proliferation; regulation of blood vessel size; arginine catabolic process; cellular response to transforming growth factor beta stimulus; nitric oxide biosynthetic process; negative regulation of apoptotic process; response to mechanical stimulus; regulation of sodium ion transport; blood coagulation; response to peptide hormone stimulus; blood vessel remodeling; mitochondrion organization; response to hyperoxia; positive regulation of vasodilation; positive regulation of angiogenesis; endothelial cell migration; nitric oxide mediated signal transduction; response to lead ion; regulation of nitric-oxide synthase activity; negative regulation of blood pressure; response to heat; response to lipoprotein particle stimulus; smooth muscle hyperplasia; negative regulation of calcium ion transport; interaction with host; negative regulation of hydrolase activity; negative regulation of potassium ion transport; phagosome maturation; positive regulation of guanylate cyclase activity; lipopolysaccharide-mediated signaling pathway; negative regulation of muscle hyperplasia; negative regulation of platelet activation; ovulation from ovarian follicle; regulation of systemic arterial blood pressure by endothelin; response to fluid shear stress
Cellular component: cytosol; nucleus; Golgi membrane; apical part of cell; cytoskeleton; nucleolus; caveola; endocytic vesicle membrane
Function: ion binding; cation binding; metal ion binding; binding; nucleotide binding; catalytic activity; transition metal ion binding; nucleoside binding; purine nucleoside binding; adenyl nucleotide binding; protein binding; oxidoreductase activity; fad or fadh2 binding; iron ion binding; nadp or nadph binding; monooxygenase activity; oxidoreductase activity, acting on paired donors, with incorporation or reduction of molecular oxygen, nadh or nadph as one donor, and incorporation of one atom of oxygen; heme binding; fmn binding; calmodulin binding; nitric-oxide synthase activity
Molecular function: NADP binding; flavin adenine dinucleotide binding; iron ion binding; heme binding; FMN binding; NADPH-hemoprotein reductase activity; arginine binding; cadmium ion binding; nitric-oxide synthase activity; tetrahydrobiopterin binding
Process: metabolic process; nitrogen compound metabolic process; cellular nitrogen compound metabolic process; oxidation reduction; cellular nitrogen compound biosynthetic process; nitric oxide biosynthetic process

References:
PMID 14702039, PMID 15489334, PMID 18083107, PMID 16959974, PMID 12853948, PMID 10074942, PMID 1378832, PMID 1379542, PMID 7688726, PMID 7509596, PMID 7519987, PMID 7514568, PMID 7475956, PMID 7515611, PMID 11149895, PMID 12446846, PMID 16234328, PMID 16135813, PMID 12437348, PMID 9737779, PMID 11740345